# epsilon-Caprolactone
KEGG compound C01880
Also called: 6-Hexanolide; 1-Oxa-2-oxocycloheptane; 2-Oxepanone; Hexano-6-lactone

## Properties
Formula: C6H10O2
Exact mass: 114.0681
Mol weight: 114.14

## Reactions
Cyclohexanone + Oxygen + NADPH + H+ <=> epsilon-Caprolactone + NADP+ + H2O (R02231, EC 1.14.13.22)
epsilon-Caprolactone + H2O <=> 6-Hydroxyhexanoic acid (R03751, EC 3.1.1.17, 3.1.1.83)

## Pathways
Caprolactam degradation (map00930)
Microbial metabolism in diverse environments (map01120)
Degradation of aromatic compounds (map01220)

## Cross-references
CAS: 502-44-3
PubChem: 4993
ChEBI: 17915
PDB-CCD: ECE[PDBj]
NIKKAJI: J1.566K
